Olfr1170 (MGI:MGI:3031004)
Organism: Mus musculus
Type: Gene Ontology causal activity model

Annotated activities:
- Or5d41 acts causally upstream of or within sensory perception of smell [PMID 14611657]
- Or5d41 acts causally upstream of or within G protein-coupled receptor signaling pathway [PMID 14611657]
- Or5d41 has olfactory receptor activity [PMID 14611657]
Other statements:
- Or5d41 (located in membrane) [PMID 14611657]